GALT deficiency
KEGG variant 2592v1, Homo sapiens
Type: Loss of function
Gene: GALT  galactose-1-phosphate uridylyltransferase

## Variations
- mutations; OmimVar: 606999

## Networks
- Galactose degradation (nt06023)

## Diseases
- Galactose-1P uridylyltransferase deficiency (H02008)

## References
- Elsas LJ 2nd and Lai K. The molecular biology of galactosemia. Genet Med 1:40-8 (1998) doi:10.1097/00125817-199811000-00009
